Organism: Homo sapiens

Regulation collected from pathway and interaction resources:
PCNA (DNA sliding clamp PCNA) activates [this gene product] [BioGRID, ELM, HINT, HPRD, Lit-BM-17, SPIKE; PMID 15149598, 21855803, 24474685, 26988343, 30963698, 19208623, 11585903, 16763556, 20129057, 20159558, 21791603, 27770570, 15342632, 23042605, 23345618, 23388460, 23761444, 25766642, 16357261, 16189514]
ATR (Serine/threonine-protein kinase ATR) activates [this gene product] [PhosphoSite, SIGNOR, iPTMnet; PMID 21242293, 26988343]
BRCA2 (Breast cancer type 2 susceptibility protein) activates [this gene product] [IntAct, SIGNOR; PMID 24485656]
CDK2 (Cyclin-dependent kinase 2) acts on [this gene product] [PhosphoSite; PMID 28934491]
PALB2 (Partner and localizer of BRCA2) activates [this gene product] [IntAct, SIGNOR; PMID 24485656]
RCHY1 (RING finger and CHY zinc finger domain-containing protein 1) inhibits [this gene product] [SIGNOR; PMID 21791603]
IRF1 (Interferon regulatory factor 1) induces transcription of [this gene product] [TRRUST, DoRothEA confidence D; PMID 22367195]
Small molecules without a cited paper, each acts on [this gene product]: 126941, 31703, 4212, 42890 [CancerDrugsDB]
Phosphorylation at Ser601 by ATR [PhosphoSite, SIGNOR; PMID 21242293]
Monoubiquitination at Lys682 by RCHY1 [SIGNOR; PMID 21791603]
Monoubiquitination at Lys686 by RCHY1 [SIGNOR; PMID 21791603]
Phosphorylation at Ser687 by CDK2 [PhosphoSite]
Monoubiquitination at Lys694 by RCHY1 [SIGNOR; PMID 21791603]
Binding partners, no direction known: MLH1 [Lit-BM-17, SPIKE; PMID 19703417]; POLI [HINT, HPRD, Lit-BM-17; PMID 12426396, 12606586, 16763556, 23248005]; RPS27A [DOMINO, HPRD; PMID 17304240]; UBC [DOMINO, HINT, IntAct, Lit-BM-17, SPIKE; PMID 17304240, 16357261, 16763556, 20129057, 21791603, 31699778, 25766642]

Intercellular roles and location: intracellular

Target: POLH
Identifier: Q9Y253
Protein name: DNA polymerase eta